Pathway figure: Model summarizing fungal metabolic interactions with the colonized host
Paper: Advances of Metabolomics in Fungal Pathogen–Plant Interactions. Fangfang Chen, et al. Metabolites. 2019 Aug;9(8):169. PMC6724083, F3

Caption: Model summarizing fungal metabolic interactions with the colonized host. INV, invertase; PPP, pentose phosphate pathway; PHPP, phenylpropanoid pathway; TCA, tricarboxylic acid cycle. The metabolites in blue boxes are fungal metabolites that are predicted to increase after 3 days. The metabolites in green boxes are the major central carbon and nitrogen compounds that are likely to be derived from the host. Red font represent the upregulation metabolites; blue font represents the downregulation metabolites. The green arrows indicate transport across cell walls. The dotted arrows indicate multiple enzymic steps.
